Thiele2013 - Heart muscle myocytes (BioModels MODEL1310110056)

Thiele2013 - Heart muscle myocytes

The model of heart muscle myocytes metabolism is derived from the community-driven global reconstruction of human metabolism (version 2.02, MODEL1109130000 ).

This model is described in the article:

Thiele I, et al .
Nature Biotechnology

Abstract:

Multiple models of human metabolism have been reconstructed, but each represents only a subset of our knowledge. Here we describe Recon 2, a community-driven, consensus 'metabolic reconstruction', which is the most comprehensive representation of human metabolism that is applicable to computational modeling. Compared with its predecessors, the reconstruction has improved topological and functional features, including ~2x more reactions and ~1.7x more unique metabolites. Using Recon 2 we predicted changes in metabolite biomarkers for 49 inborn errors of metabolism with 77% accuracy when compared to experimental data. Mapping metabolomic data and drug information onto Recon 2 demonstrates its potential for integrating and analyzing diverse data types. Using protein expression data, we automatically generated a compendium of 65 cell type-specific models, providing a basis for manual curation or investigation of cell-specific metabolic properties. Recon 2 will facilitate many future biomedical studies and is freely available at http://humanmetabolism.org/.

To the extent possible under law, all copyright and related or neighbouring rights to this encoded model have been dedicated to the public domain worldwide. Please refer to CC0 Public Domain Dedication for more information.
Publication: A community-driven global reconstruction of human metabolism. | Thiele I, Swainston N, Fleming RM, Hoppe A, Sahoo S, Aurich MK, Haraldsdottir H, Mo ML, Rolfsson O, Stobbe MD, Thorleifsson SG, Agren R, Bölling C, Bordel S, Chavali AK, Dobson P, Dunn WB, Endler L, Hala D, Hucka M, Hull D, Jameson D, Jamshidi N, Jonsson JJ, Juty N, Keating SM, Nookaew I, Le Novère N, Malys N, Mazein A, Papin JA, Price ND, Selkov E Sr, Sigurdsson MI, Simeonidis E, Sonnenschein N, Smallbone K, Sorokin A, van Beek JH, Weichart D, Goryanin I, Nielsen J, Westerhoff HV, Kell DB, Mendes P, Palsson BØ | Nature biotechnology , 5/ 2013 , Volume 31 , pages: 419-425 , PubMed ID: 23455439 | Center for Systems Biology, University of Iceland, Reykjavik, Iceland. [e-mail removed] | Multiple models of human metabolism have been reconstructed, but each represents only a subset of our knowledge. Here we describe Recon 2, a community-driven, consensus 'metabolic reconstruction', which is the most comprehensive representation of human metabolism that is applicable to computational modeling. Compared with its predecessors, the reconstruction has improved topological and functional features, including ∼2× more reactions and ∼1.7× more unique metabolites. Using Recon 2 we predicted changes in metabolite biomarkers for 49 inborn errors of metabolism with 77% accuracy when compared to experimental data. Mapping metabolomic data and drug information onto Recon 2 demonstrates its potential for integrating and analyzing diverse data types. Using protein expression data, we automatically generated a compendium of 65 cell type-specific models, providing a basis for manual curation or investigation of cell-specific metabolic properties. Recon 2 will facilitate many future biomedical studies and is freely available at http://humanmetabolism.org/.

Format: SBML (L2V4)

Annotations: isDerivedFrom; BioModels Database MODEL1109130000; is; BioModels Database MODEL1310110056; isDescribedBy; PubMed 23455439; isVersionOf; occursIn; Brenda Tissue Ontology cardiac muscle; Taxonomy Homo sapiens